Pathway figure: Signaling pathways activated by CXCR4
Paper: The Chemokine Receptor CXCR4 in Cell Proliferation and Tissue Regeneration. Marco E. Bianchi, et al. Front Immunol. 2020;11:2109. PMC7484992, F1
Text mining of the figure suggests these Homo sapiens genes: ACKR3, CXCL12, SRC, MTOR

Caption: Schematic representation of the signaling pathways activated by CXCR4. Ligand binding to CXCR4 activates G protein subunits and the downstream Ca2+ mobilization from intracellular stores and PI3K/Akt, PLC, and ERK1/2 pathways. This results in gene transcription, cell migration, proliferation and survival. CXCR4 oligomerization can also activate the G-protein independent JAK/STAT pathway. β-arrestins are recruited following GRK phosphorylation of CXR4 and mediate its internalization. ACKR3 is another receptor for CXCL12 that can induce β-arrestin-mediated signaling both by itself or as a heterodimer with CXCR4.
